GDP-alpha-D-glucose:hexose 1-phosphate guanylyltransferase
KEGG reaction R12607

Equation
GDP-glucose + D-Mannose 1-phosphate <=> D-Glucose 1-phosphate + GDP-mannose

Compounds
GDP-mannose (C00096, C16H25N5O16P2)
D-Glucose 1-phosphate (C00103, C6H13O9P)
GDP-glucose (C00394, C16H25N5O16P2)
D-Mannose 1-phosphate (C00636, C6H13O9P)

Substrate-product pairs
D-Glucose 1-phosphate / GDP-glucose (RC00002)

Enzymes
GDP-L-galactose/GDP-D-glucose: hexose 1-phosphate guanylyltransferase (EC 2.7.7.69)
